PITX3 (paired like homeodomain 3)
Homo sapiens, OmniPath curated transcription factor targets

Targets, with the resources that list them (2):
- TH (tyrosine hydroxylase): CollecTRI, DoRothEA, ExTRI, GOA, TRRUST; PMID 10800925, 11299318, 15950611, 17184956, 19825428, 21368136, 22223473
- MIP (major intrinsic protein of lens fiber): CollecTRI, DoRothEA, ExTRI, TRRUST; PMID 21698120
